ATP synthase subunit delta, mitochondrial (ATP5D, UniProt P30049)

Organism: Homo sapiens

Transport:
Adenosine diphosphate [Mitochondrial Matrix] + Hydrogen Ion [Mitochondrial Outer Membrane] => Adenosine triphosphate [Mitochondrial Matrix] + Hydrogen Ion [Mitochondrial Matrix]
Adenosine diphosphate [Mitochondrion] + Hydrogen Ion [Mitochondrion] => Adenosine triphosphate [Mitochondrion] + Hydrogen Ion [Cytosol]; enzyme in Mitochondrion